(3S)-hydroxy-(8Z)-tetradecenoyl-CoA + NAD(+) = 3-oxo-(8Z)-tetradecenoyl-CoA + NADH + H(+)
Rhea reaction RHEA:84415

Participants:
- (3S)-hydroxy-(8Z)-tetradecenoyl-CoA [(3S,8Z)-3-hydroxytetradecenoyl-CoA(4−)]: CHEBI:233832; formula C35H56N7O18P3S, charge -4; SMILES CCCCC/C=C\CCCC[C@H](O)CC(=O)SCCNC(=O)CCNC(=O)[C@H](O)C(C)(C)COP(=O)([O-])OP(=O)([O-])OC[C@H]1O[C@@H](n2cnc3c(N)ncnc32)[C@H](O)[C@@H]1OP(=O)([O-])[O-]
- NAD(+) [NAD(1−)]: CHEBI:57540; formula C21H26N7O14P2, charge -1; SMILES NC(=O)c1ccc[n+]([C@@H]2O[C@H](COP(=O)([O-])OP(=O)([O-])OC[C@H]3O[C@@H](n4cnc5c(N)ncnc54)[C@H](O)[C@@H]3O)[C@@H](O)[C@H]2O)c1
- 3-oxo-(8Z)-tetradecenoyl-CoA [3-oxo-(8Z)-tetradecenoyl-CoA(4−)]: CHEBI:233833; formula C35H54N7O18P3S, charge -4; SMILES CCCCC/C=C\CCCCC(=O)CC(=O)SCCNC(=O)CCNC(=O)[C@H](O)C(C)(C)COP(=O)([O-])OP(=O)([O-])OC[C@H]1O[C@@H](n2cnc3c(N)ncnc32)[C@H](O)[C@@H]1OP(=O)([O-])[O-]
- NADH [NADH(2−)]: CHEBI:57945; formula C21H27N7O14P2, charge -2; SMILES NC(=O)C1=CN([C@@H]2O[C@H](COP(=O)([O-])OP(=O)([O-])OC[C@H]3O[C@@H](n4cnc5c(N)ncnc54)[C@H](O)[C@@H]3O)[C@@H](O)[C@H]2O)C=CC1
- H(+) [hydron]: CHEBI:15378; formula H, charge 1; SMILES [H+]
Reaction SMILES (left to right): CCCCC/C=C\CCCC[C@H](O)CC(=O)SCCNC(=O)CCNC(=O)[C@H](O)C(C)(C)COP(=O)([O-])OP(=O)([O-])OC[C@H]1O[C@@H](N2C=NC3=C2N=CN=C3N)[C@H](O)[C@@H]1OP(=O)([O-])[O-].NC(=O)C1=CC=C[N+]([C@@H]2O[C@H](COP(=O)([O-])OP(=O)([O-])OC[C@H]3O[C@@H](N4C=NC5=C4N=CN=C5N)[C@H](O)[C@@H]3O)[C@@H](O)[C@H]2O)=C1>>CCCCC/C=C\CCCCC(=O)CC(=O)SCCNC(=O)CCNC(=O)[C@H](O)C(C)(C)COP(=O)([O-])OP(=O)([O-])OC[C@H]1O[C@@H](N2C=NC3=C2N=CN=C3N)[C@H](O)[C@@H]1OP(=O)([O-])[O-].NC(=O)C1=CN([C@@H]2O[C@H](COP(=O)([O-])OP(=O)([O-])OC[C@H]3O[C@@H](N4C=NC5=C4N=CN=C5N)[C@H](O)[C@@H]3O)[C@@H](O)[C@H]2O)C=CC1.[H+]
Status: preliminary, chemically balanced.
Gene Ontology function: GO:0016509 long-chain (3S)-3-hydroxyacyl-CoA dehydrogenase (NAD+) activity
Comment: Inferred from experimental evidence in parent RHEA:52656.
Specific form of: a long-chain (3S)-3-hydroxy fatty acyl-CoA + NAD(+) = a long-chain 3-oxo-fatty acyl-CoA + NADH + H(+) (RHEA:52656)

Enzymes curated in Swiss-Prot (4 proteins, 4 organisms):
- Homo sapiens (Human): HADHA, Trifunctional enzyme subunit alpha, mitochondrial (P40939; physiological direction left-to-right; curator inference; PMID:1550553, PMID:38372965, PMID:8163672, PMID:8651282)
- Mus musculus (Mouse): Hadha, Trifunctional enzyme subunit alpha, mitochondrial (Q8BMS1; physiological direction left-to-right; by similarity)
- Rattus norvegicus (Rat): Hadha, Trifunctional enzyme subunit alpha, mitochondrial (Q64428; physiological direction left-to-right; by similarity)
- Sus scrofa (Pig): HADHA, Trifunctional enzyme subunit alpha, mitochondrial (Q29554; physiological direction left-to-right; by similarity)

Literature: PMID:26474213
